Category: RLN
Organism: Homo sapiens
Source: CellChatDB, pathway

Members (8):
- INSL3, INSL5, RLN1, RLN3, RXFP1, RXFP2, RXFP3, RXFP4